MNXR158490: Stearoyl Coenzyme A 9-Desaturase

Reaction: (7Z)-hexadecenoyl-CoA (MNXM1101255) + NADP(+) (MNXM5) + 2 H2O (WATER) = hexadecanoyl-CoA (MNXM1106160) + H(+) (MNXM1) + O2 (MNXM735438) + NADPH (MNXM738702)
Mass and charge balanced.
Compounds:
- (7Z)-hexadecenoyl-CoA (MNXM1101255; chebi:87698), C37H60N7O17P3S, charge -4, SMILES CCCCCCCC/C=C\CCCCCC(=O)SCCNC(=O)CCNC(=O)[C@H](O)C(C)(C)COP(=O)([O-])OP(=O)([O-])OC[C@H]1O[C@@H](N2C=NC3=C2N=CN=C3N)[C@H](O)[C@@H]1OP(=O)([O-])[O-]
- NADP(+) (MNXM5; chebi:58349), C21H25N7O17P3, charge -3, SMILES NC(=O)C1=CC=C[N+]([C@@H]2O[C@H](COP(=O)([O-])OP(=O)([O-])OC[C@H]3O[C@@H](N4C=NC5=C4N=CN=C5N)[C@H](OP(=O)([O-])[O-])[C@@H]3O)[C@@H](O)[C@H]2O)=C1
- H2O (WATER; mnx:WATER), H2O, charge 0, SMILES [H]O[H]
- hexadecanoyl-CoA (MNXM1106160; chebi:57379), C37H62N7O17P3S, charge -4, SMILES CCCCCCCCCCCCCCCC(=O)SCCNC(=O)CCNC(=O)[C@H](O)C(C)(C)COP(=O)([O-])OP(=O)([O-])OC[C@H]1O[C@@H](N2C=NC3=C2N=CN=C3N)[C@H](O)[C@@H]1OP(=O)([O-])[O-]
- H(+) (MNXM1; mnx:PROTON), H, charge 1, SMILES [H+]
- O2 (MNXM735438; chebi:15379), O2, charge 0, SMILES O=O
- NADPH (MNXM738702; chebi:57783), C21H26N7O17P3, charge -4, SMILES NC(=O)C1=CN([C@@H]2O[C@H](COP(=O)([O-])OP(=O)([O-])OC[C@H]3O[C@@H](N4C=NC5=C4N=CN=C5N)[C@H](OP(=O)([O-])[O-])[C@@H]3O)[C@@H](O)[C@H]2O)C=CC1

The same reaction in each source database:
- BiGG HMR_2287 (Stearoyl Coenzyme A 9-Desaturase): 2 H2O H2O + Nicotinamide adenine dinucleotide phosphate + 7Z-Hexadecenoyl Coenzyme A = H+ + Nicotinamide adenine dinucleotide phosphate - reduced + O2 O2 + Palmitoyl-CoA (n-C16:0CoA)
- VMH HMR_2287: O2 + h + Nicotinamide adenine dinucleotide phosphate - reduced + Palmitoyl-CoA (n-C16:0CoA) => 2 Water + Nicotinamide adenine dinucleotide phosphate + 7Z-Hexadecenoyl Coenzyme A
